Organism: Burkholderia ambifaria (strain MC40-6)

Sub-pathway: AMP from ADP
Step 1 of 1: Adenylate kinase, gene adk (BamMC406_2466), UniProt B1YVE0, EC 2.7.4.3
  AMP + ATP = 2 ADP [RHEA:12973]
  Location: Cytoplasm
  Evidence for the pathway: by sequence model

Sub-pathway: AMP from adenine
Step 1 of 1: Adenine phosphoribosyltransferase, gene apt (BamMC406_2702), UniProt B1YN34, EC 2.4.2.7
  AMP + diphosphate = 5-phospho-alpha-D-ribose 1-diphosphate + adenine [RHEA:16609]
  Location: Cytoplasm
  Function: Catalyzes a salvage reaction resulting in the formation of AMP, that is energically less costly than de novo synthesis.
  Evidence for the pathway: by sequence model

Pathway: AMP biosynthesis via salvage pathway (purine metabolism) in Burkholderia ambifaria (strain MC40-6).
